Reaction: L-glutamine + ATP + L-Glutamyl-tRNA-Glu + H2O = ADP + L-glutamate + Gln-tRNA(Gln) + phosphate
Not balanced or not checked.
Compounds:
- L-glutamine (MNXM37; chebi:58359), C5H10N2O3, charge 0, SMILES NC(=O)CC[C@H]([NH3+])C(=O)[O-]
- ATP (MNXM3; chebi:30616), C10H12N5O13P3, charge -4, SMILES NC1=NC=NC2=C1N=CN2[C@@H]1O[C@H](COP(=O)([O-])OP(=O)([O-])OP(=O)([O-])[O-])[C@@H](O)[C@H]1O
- L-Glutamyl-tRNA-Glu (MNXM731037; seedM:cpd12227)
- H2O (WATER; mnx:WATER), H2O, charge 0, SMILES [H]O[H]
- ADP (MNXM40333; chebi:456216), C10H12N5O10P2, charge -3, SMILES NC1=NC=NC2=C1N=CN2[C@@H]1O[C@H](COP(=O)([O-])OP(=O)([O-])[O-])[C@@H](O)[C@H]1O
- L-glutamate (MNXM741173; chebi:29985), C5H8NO4, charge -1, SMILES [NH3+][C@@H](CCC(=O)[O-])C(=O)[O-]
- Gln-tRNA(Gln) (MNXM741207; seedM:cpd12060)
- phosphate (MNXM9; chebi:43474), HO4P, charge -2, SMILES [H]OP(=O)([O-])[O-]

The same reaction in each source database:
- ModelSEED: H2O + ATP + L-Glutamine + L-Glutamyl-tRNA-Glu = ADP + Phosphate + L-Glutamate + H+ + Gln-tRNA(Gln)

Names: glutamyl-tRNA(Gln) amidotransferase; GLXAT

Source identifiers: ModelSEED rxn12662
MetaNetX MNXR137147
